Complex: ADRA1D-ADRB2 complex
Species: Homo sapiens
Database: CORUM
Description: The alpha1D-adrenergic receptor (alpha1D-AR) is a G protein-coupled receptor (GPCR) that is poorly trafficked to the cell surface and largely nonfunctional when heterologously expressed by itself in a variety of cell types. Coexpression with beta2-AR resulted in translocation of alpha1D-AR from intracellular sites to the plasma membrane. Coexpression with beta2-AR significantly enhanced the coupling of alpha1D-AR to norepinephrine-stimulated Ca2+ mobilization. Heterodimerization of beta2-AR with alpha1D-AR also conferred the ability of alpha1D-AR to cointernalize upon beta2-AR agonist stimulation (PMID: 15615865).
Functions: G protein-coupled receptor signaling pathway; calcium ion homeostasis; adrenergic receptor signaling pathway
Cell line: HEK-293 cells
Purification: coimmunoprecipitation
Reference: PMID 15615865

Subunits (2):
- ADRB2 (adrenoceptor beta 2): Beta-2 adrenergic receptor
- ADRA1D (adrenoceptor alpha 1D): Alpha-1D adrenergic receptor
